A lipid-related gene of Arabidopsis thaliana (LIPID MAPS Proteome Database).

EC Number: 3.1.4.46
Catalytic Activity: A glycerophosphodiester + H(2)O = an alcohol + sn-glycerol 3-phosphate. {ECO:0000250 UniProtKB:Q9SGA2}.
Induction: By phosphate starvation. {ECO:0000269 PubMed:21323773}.
Similarity: Belongs to the glycerophosphoryl diester phosphodiesterase family. {ECO:0000305}.
Similarity: Contains 1 GP-PDE domain. {ECO:0000255}.
Tissue Specificity: Expressed in flowers and siliques. {ECO:0000269 PubMed:21323773}.
BioCyc pathways: glycerol and glycerophosphodiester degradation
Reactome pathways: Glycerophospholipid biosynthesis; Hydrolysis of LPC; Hydrolysis of LPE
GO function: phosphoric diester hydrolase activity (IEA)
GO process: lipid metabolic process (IEA)
Domains: PLC-like phosphodiesterase, TIM beta/alpha-barrel domain

Together, these records describe AT5G43300, glycerophosphodiester phosphodiesterase (Arabidopsis thaliana).